Organism: Staphylococcus epidermidis (strain ATCC 12228 / FDA PCI 1200)

Regulator: Arginine repressor, gene argR (SE_1201), UniProt Q8CP40
  Location: Cytoplasm
  Function: Regulates arginine biosynthesis genes.

Sub-pathway: L-ornithine and N-acetyl-L-glutamate from L-glutamate and N(2)-acetyl-L-ornithine (cyclic)
Step 1 of 1: Arginine biosynthesis bifunctional protein ArgJ, gene argJ (SE_1211), UniProt Q8CSF9, EC 2.3.1.35, 2.3.1.1
  N(2)-acetyl-L-ornithine + L-glutamate = N-acetyl-L-glutamate + L-ornithine [RHEA:15349]
  L-glutamate + acetyl-CoA = N-acetyl-L-glutamate + CoA + H(+) [RHEA:24292]
  Location: Cytoplasm
  Evidence for the pathway: by sequence model

Sub-pathway: N(2)-acetyl-L-ornithine from L-glutamate
Step 1 of 4: Arginine biosynthesis bifunctional protein ArgJ, gene argJ (SE_1211), UniProt Q8CSF9, EC 2.3.1.35, 2.3.1.1
  N(2)-acetyl-L-ornithine + L-glutamate = N-acetyl-L-glutamate + L-ornithine [RHEA:15349]
  L-glutamate + acetyl-CoA = N-acetyl-L-glutamate + CoA + H(+) [RHEA:24292]
  Location: Cytoplasm
  Function: Catalyzes two activities which are involved in the cyclic version of arginine biosynthesis: the synthesis of N-acetylglutamate from glutamate and acetyl-CoA as the acetyl donor, and of ornithine by transacetylation between N(2)-acetylornithine and glutamate.
  Evidence for the pathway: by sequence model
Step 2 of 4: Acetylglutamate kinase, gene argB (SE_1210), UniProt Q8CSG0, EC 2.7.2.8
  N-acetyl-L-glutamate + ATP = N-acetyl-L-glutamyl 5-phosphate + ADP [RHEA:14629]
  Location: Cytoplasm
  Function: Catalyzes the ATP-dependent phosphorylation of N-acetyl-L-glutamate.
  Evidence for the pathway: by sequence model
Step 3 of 4: N-acetyl-gamma-glutamyl-phosphate reductase, gene argC (SE_1212), UniProt Q8CP35, EC 1.2.1.38
  N-acetyl-L-glutamate 5-semialdehyde + phosphate + NADP(+) = N-acetyl-L-glutamyl 5-phosphate + NADPH + H(+) [RHEA:21588]
  Location: Cytoplasm
  Evidence for the pathway: by sequence model
Step 4 of 4: Acetylornithine aminotransferase, gene argD (SE_1209), UniProt Q8CSG1, EC 2.6.1.11
  N(2)-acetyl-L-ornithine + 2-oxoglutarate = N-acetyl-L-glutamate 5-semialdehyde + L-glutamate [RHEA:18049]
  Cofactors: pyridoxal 5'-phosphate
  Location: Cytoplasm
  Evidence for the pathway: by sequence model

Sub-pathway: carbamoyl phosphate from bicarbonate
Step 1 of 1: Carbamoyl phosphate synthase small chain, gene carA (SE_0878), UniProt Q8CPJ5, EC 6.3.5.5
  hydrogencarbonate + L-glutamine + 2 ATP + H2O = carbamoyl phosphate + L-glutamate + 2 ADP + phosphate + 2 H(+) [RHEA:18633]
  L-glutamine + H2O = L-glutamate + NH4(+) [RHEA:15889]
  Evidence for the pathway: by sequence model
Step 1 of 1: Carbamoyl phosphate synthase large chain, gene carB (SE_0879), UniProt Q8CPJ4, EC 6.3.4.16, 6.3.5.5
  hydrogencarbonate + L-glutamine + 2 ATP + H2O = carbamoyl phosphate + L-glutamate + 2 ADP + phosphate + 2 H(+) [RHEA:18633]
  hydrogencarbonate + NH4(+) + 2 ATP = carbamoyl phosphate + 2 ADP + phosphate + 2 H(+) [RHEA:18029]
  Cofactors: Mg(2+), Mn(2+)
  Function: Large subunit of the glutamine-dependent carbamoyl phosphate synthetase (CPSase). CPSase catalyzes the formation of carbamoyl phosphate from the ammonia moiety of glutamine, carbonate, and phosphate donated by ATP, constituting the first step of 2 biosynthetic pathways, one leading to arginine and/or urea and the other to pyrimidine nucleotides. The large subunit (synthetase) binds the substrates ammonia (free or transferred from glutamine from the small subunit), hydrogencarbonate and ATP and carries out an ATP-coupled ligase reaction, activating hydrogencarbonate by forming carboxy phosphate which reacts with ammonia to form carbamoyl phosphate.
  Evidence for the pathway: by sequence model

Sub-pathway: L-arginine from L-ornithine and carbamoyl phosphate
Step 1 of 3: Ornithine carbamoyltransferase, gene argF (SE_0229), UniProt P0C0N1, EC 2.1.3.3
  carbamoyl phosphate + L-ornithine = L-citrulline + phosphate + H(+) [RHEA:19513]
  Location: Cytoplasm
Step 2 of 3: Argininosuccinate synthase, gene argG (SE_0657), UniProt Q8CPU3, EC 6.3.4.5
  L-citrulline + L-aspartate + ATP = 2-(N(omega)-L-arginino)succinate + AMP + diphosphate + H(+) [RHEA:10932]
  Location: Cytoplasm
  Evidence for the pathway: by sequence model
Step 3 of 3: Argininosuccinate lyase, gene argH (SE_0656), UniProt Q8CT81, EC 4.3.2.1
  2-(N(omega)-L-arginino)succinate = fumarate + L-arginine [RHEA:24020]
  Location: Cytoplasm
  Evidence for the pathway: by sequence model

Pathway: L-arginine biosynthesis (amino-acid biosynthesis) in Staphylococcus epidermidis (strain ATCC 12228 / FDA PCI 1200).
